Type: protein
Organism: Homo sapiens

Targets:
[this protein] up-regulates the activity of KALRN by phosphorylation. PMID 22508986
[this protein] up-regulates [this protein] by phosphorylation at Ser189. PMID 8621539
[this protein] up-regulates the activity of MAPKAPK5 by phosphorylation at Thr182. PMID 20734105
[this protein] up-regulates NCOA3 by phosphorylation at Ser857. PMID 22505454
[this protein] up-regulates the activity of TDP2 by phosphorylation at Ser60. PMID 26701725

Regulator: MAPK6
Identifier: Q16659
Protein name: Mitogen-activated protein kinase 6